CANX: pathway-derived functional interactions
Reactome functional interaction network. Organism: Homo sapiens.

CANX is acted on by [catalysis] GANAB, PRKCSH.
CANX is functionally linked, without direction, to [same complex, same reaction] CALR.
CANX is functionally linked, without direction, to [same complex, shared input] CD74, EBI3, HLA-A, HLA-B, HLA-C, HLA-DPA1, HLA-DPB1, HLA-DQA1, HLA-DQA2, HLA-DQB1, HLA-DQB2, HLA-DRA, HLA-DRB1, HLA-DRB3, HLA-DRB4, HLA-DRB5, HLA-E, HLA-F, HLA-G, HLA-H, IL12A, IL27, PDIA3.
CANX is functionally linked, without direction, to [shared input] B2M.